Pathway: L-lysine biosynthesis via DAP pathway
Organism: Pediococcus pentosaceus (strain ATCC 25745 / CCUG 21536 / LMG 10740 / 183-1w)

Class: Amino-acid biosynthesis

Sub-pathway: (S)-tetrahydrodipicolinate from L-aspartate
Step 3 of 4: 4-hydroxy-tetrahydrodipicolinate synthase, gene dapA (PEPE_0133), UniProt Q03HT2, EC 4.3.3.7
  L-aspartate 4-semialdehyde + pyruvate = (2S,4S)-4-hydroxy-2,3,4,5-tetrahydrodipicolinate + H2O + H(+) [RHEA:34171]
  Location: Cytoplasm
  Evidence for the pathway: by sequence model

Sub-pathway: LL-2,6-diaminopimelate from (S)-tetrahydrodipicolinate (acetylase route)
Step 1 of 3: 2,3,4,5-tetrahydropyridine-2,6-dicarboxylate N-acetyltransferase, gene dapH (PEPE_0135), UniProt Q03HT0, EC 2.3.1.89
  (S)-2,3,4,5-tetrahydrodipicolinate + acetyl-CoA + H2O = L-2-acetamido-6-oxoheptanedioate + CoA [RHEA:13085]
  Function: Catalyzes the transfer of an acetyl group from acetyl-CoA to tetrahydrodipicolinate.
  Evidence for the pathway: by sequence model
Step 3 of 3: N-acetyldiaminopimelate deacetylase, gene PEPE_0134, UniProt Q03HT1, EC 3.5.1.47
  N-acetyl-(2S,6S)-2,6-diaminopimelate + H2O = (2S,6S)-2,6-diaminopimelate + acetate [RHEA:20405]
  Function: Catalyzes the conversion of N-acetyl-diaminopimelate to diaminopimelate and acetate.
  Evidence for the pathway: by sequence model
